Organism: Homo sapiens
Source: OmniPath curated transcription factor targets

Targets, with the resources that list them (5):
- BRCA1 (BRCA1 DNA repair associated): TRRUST; PMID 22618232
- ICAM1 (intercellular adhesion molecule 1): TRRUST; PMID 17699163
- MYC (MYC proto-oncogene, bHLH transcription factor): TRRUST; PMID 20052289
- TP53 (tumor protein p53): TRRUST; PMID 22618232
- WT1 (WT1 transcription factor): TRRUST; PMID 18231640

Transcription factor: IFI16 (interferon gamma inducible protein 16)
